Transcription factor: TP53 (tumor protein p53)
Organism: Homo sapiens
Source: CollecTRI (part 1 of 2)
Content: signed transcription factor to target gene interactions collected from curated and text-mined resources

Activated targets (198):
- ABCC1: ExTRI, TFactS; PMID 10792001, 11483599, 9865734
- ABCC2: TFactS
- ABCC3: ExTRI, TFactS; PMID 15059920, 22089114
- ABCC4: TFactS
- ADAMTSL1: GEREDB; PMID 11280795, 9918214
- ADCYAP1R1: GEREDB; PMID 10366751
- AIFM1 (apoptosis inducing factor mitochondria associated 1): ExTRI, SIGNOR; PMID 16729031, 23506862
- AIFM2: DoRothEA-A, ExTRI, HTRI, SIGNOR, TFactS; PMID 12135761, 15273740
- ALDH4A1: ExTRI, NTNU curated; PMID 14986171
- ANKRD11: SIGNOR; PMID 18840648
- ANXA1: ExTRI, NTNU curated; PMID 18541673
- APAF1: ExTRI, NTNU curated, TFactS, TRRUST; PMID 11389439, 11559530, 11591730, 11896574, 12883670, 15077176, 15972851, 17043642, 18951482
- APC: ExTRI, NTNU curated; PMID 11279192, 9388195
- APCS: TFactS, TRRUST; PMID 15378026
- ARID3A: ExTRI, GEREDB; PMID 12136662, 12692263, 22172947
- ATF3: DoRothEA-A, ExTRI, HTRI, TRRUST; PMID 12372430, 12386811, 17108111, 21394211, 21927023
- AVP: ExTRI, GEREDB; PMID 11382762, 16133124
- BAK1: ExTRI, GEREDB, TFactS; PMID 10741712, 15033822, 15105295, 15489892, 18519674, 21233848, 22983126
- BAX: DoRothEA-A, ExTRI, GOA, HTRI, NTNU curated, SIGNOR, TFactS, TRRUST; PMID 10094833, 10101800, 10400708, 10510469, 10559267, 10566557, 10744634, 10777477, 10935506, 11104574, 11118038, 11278953 and 58 more
- BBC3: DoRothEA-A, ExTRI, HTRI, NTNU curated, SIGNOR, TFactS, TRRUST; PMID 11463391, 11463392, 11572983, 11756653, 12384701, 14665630, 15007388, 15489892, 15790310, 15988033, 16151013, 16462759 and 19 more
- BCL6: ExTRI, GEREDB; PMID 19427386, 23852341
- BDKRB2: ExTRI, TRRUST; PMID 10748162, 15632413
- BGLAP: ExTRI, GEREDB, TRRUST; PMID 10953326, 21964930, 22405968, 8280378, 9436028
- BID: DoRothEA-A, ExTRI, SIGNOR; PMID 12402042, 16151013, 18574470
- BLTP3A: TRRUST; PMID 18220474
- BNIP3L: GEREDB; PMID 15607964
- CALD1: GEREDB; PMID 19349302
- CASP1: DoRothEA-A, ExTRI, HTRI, IntAct, TFactS, TRRUST; PMID 11278253, 12459463, 15580302, 16135520, 21943362
- CASP3: ExTRI, GEREDB, TRRUST; PMID 10893263, 15578696, 17363498, 18064040, 21859835, 22154326, 22178888, 23527225, 23677569, 24098340
- CASP6: ExTRI, GEREDB; PMID 12089322, 16391794, 16518869, 18064040, 19897582, 24070868
- CASP7: ExTRI, TFactS; PMID 16918502, 18064040, 21484410
- CASP8: ExTRI, GEREDB, NTNU curated; PMID 11526513, 12748179, 17290218, 17637740, 20393600, 22153863
- CAV1: ExTRI, GEREDB, TFactS, TRRUST; PMID 10684646, 11076533, 17014845, 20610713
- CCL2 (C-C motif chemokine ligand 2): CytReg, ExTRI; PMID 20406462, 22804246, 23666675
- CCN1: GEREDB; PMID 19180570
- CCNA1: ExTRI, GEREDB, TFactS, TRRUST; PMID 15456866, 17530187
- CCNG1: ExTRI, SIGNOR, TFactS; PMID 10094833, 12642871, 14581561, 16540664, 19925028, 7957050, 9233778, 9525742, 9688532
- CD58: ExTRI, GEREDB; PMID 11812190, 12553064
- CD82: DoRothEA-A, ExTRI, HTRI, TRRUST; PMID 10828889, 11895916, 12474542, 12527206, 12806379, 15580298, 9736732
- CDKN1A: DoRothEA-A, ExTRI, GOA, HTRI, NTNU curated, SIGNOR, TFactS, TRRUST; PMID 10029406, 10037739, 10072388, 10094833, 10101800, 10321740, 10327058, 10348346, 10435630, 10498892, 10499591, 10522058 and 368 more
- CDKN1B (cyclin dependent kinase inhibitor 1B): ExTRI, GEREDB, TRRUST; PMID 10516009, 14984207, 15145945, 15988033, 19235838, 19427386, 21478095
- CGB7: ExTRI, NTNU curated; PMID 22032922
- CKM: DoRothEA-A, ExTRI, TRRUST; PMID 12760745, 7488858, 7605578, 7969181, 8247545, 8389468, 8710368, 9136900, 9464547, 9571041, 9690516
- CLIP1: ExTRI, GEREDB; PMID 17393088
- CLU: GEREDB; PMID 15802022
- COL18A1: ExTRI, NTNU curated; PMID 15958553
- COL2A1: ExTRI, GEREDB; PMID 16917063, 17003465, 24192518
- COL4A3: GEREDB; PMID 18549324
- CRYAB: ExTRI, SIGNOR, TRRUST; PMID 19343786, 19777343, 19799611, 21556774, 24859470
- CTSD: ExTRI, SIGNOR, TRRUST; PMID 10029407, 11865007
- CX3CL1: CytReg; PMID 10919640
- DCC: DoRothEA-A; PMID 15843459
- DDB2 (damage specific DNA binding protein 2): ExTRI, GEREDB, TFactS, TRRUST; PMID 11971958, 12170778, 12509284, 12771027, 12967652, 15856024, 15927209, 16357511, 22336944
- DDIT3: ExTRI, GEREDB, NTNU curated; PMID 8892753
- DDIT4: GEREDB; PMID 19210572
- DDX3X: ExTRI, NTNU curated; PMID 21325288, 23584477, 24180280
- DHRS3: ExTRI, NTNU curated; PMID 20543567
- DKK1: ExTRI, GEREDB, TFactS, TRRUST; PMID 10777218, 15229249
- DUSP1: DoRothEA-A, ExTRI, HTRI, TFactS, TRRUST; PMID 12890671, 15611668, 18403641, 20196119, 23149933, 8702807
- DUSP4 (dual specificity phosphatase 4): ExTRI, NTNU curated; PMID 16778175
- DUSP5 (dual specificity phosphatase 5): DoRothEA-A, ExTRI, GEREDB, HTRI; PMID 12944906
- E2F4: ExTRI, GEREDB; PMID 10619603, 11032828
- E2F7: TRRUST; PMID 22802528
- EDN1: ExTRI, NTNU curated; PMID 20947822
- EEF1A1: ExTRI, GEREDB; PMID 23799104, 9269753
- EGFR: ExTRI, GEREDB, NTNU curated, SIGNOR, TFactS, TRRUST; PMID 10029407, 11546792, 11713584, 1586628, 18359760, 18391986, 18604200, 19597475, 20190820, 8152794, 8887630, 9285564 and 1 more
- EGR2: GEREDB; PMID 21042708
- EI24: ExTRI, GEREDB, TFactS; PMID 20731388, 24014029
- EPHA2: DoRothEA-A, ExTRI, TFactS, TRRUST; PMID 11641774, 17050670, 21394211, 23518503
- ERAP1: ExTRI, NTNU curated; PMID 23965983
- FANCC: DoRothEA-A, ExTRI, GEREDB, HTRI; PMID 9063748
- FAS: DoRothEA-A, ExTRI, NTNU curated, SIGNOR, TFactS, TRRUST; PMID 10101800, 11103825, 11313989, 12447615, 12788915, 12944915, 12963547, 14719118, 15580300, 16317104, 16322229, 16557594 and 5 more
- FASLG: ExTRI, GEREDB, SIGNOR; PMID 17196791, 20393600, 9841917, 9889415
- FBXW7: ExTRI, GEREDB; PMID 12824889, 19366810, 23518350
- FDXR: ExTRI, TFactS, TRRUST; PMID 12370809
- FEN1: ExTRI, NTNU curated; PMID 16103874
- FHL2 (four and a half LIM domains 2): ExTRI, GEREDB; PMID 11062252, 18615633, 22796152
- FLT1: ExTRI, NTNU curated, TRRUST; PMID 16432214, 17242190, 20080630, 20422012
- FNTA: SIGNOR; PMID 26469958
- FNTB (farnesyltransferase, CAAX box, subunit beta): SIGNOR; PMID 26469958
- FOXO3: ExTRI, GEREDB, TRRUST; PMID 18431742, 19299143, 19427386, 20564353
- GADD45A: DoRothEA-A, ExTRI, NTNU curated, SIGNOR, TFactS, TRRUST; PMID 10094833, 10321740, 10327059, 10435630, 10566557, 10749144, 11221850, 11420680, 12007564, 12806965, 15031557, 15186775 and 30 more
- GBP1 (guanylate binding protein 1): ExTRI, NTNU curated; PMID 23727578
- GDF15: DoRothEA-A, ExTRI, HTRI, TRRUST; PMID 10618379, 10777512, 11895857, 11994274, 12011055, 12767058, 16435911, 17191121, 17276395, 17569660, 17762884, 20230799 and 1 more
- GLS2: ExTRI, GEREDB, SIGNOR; PMID 20351271, 20378837, 22307140, 24330717
- GML: TFactS, TRRUST; PMID 10717525
- GREM1: ExTRI, NTNU curated; PMID 10321740
- GSDME: ExTRI, NTNU curated; PMID 16897187, 21522185
- GSTP1: DoRothEA-A, ExTRI, HTRI, TRRUST; PMID 18505928
- HBEGF: ExTRI, NTNU curated; PMID 11296226
- HGF: ExTRI, GEREDB; PMID 17216187, 9023107
- HIC1 (HIC ZBTB transcriptional repressor 1): ExTRI, TFactS; PMID 16301995, 17079468, 19491197, 19649206
- HIPK2: ExTRI, TRRUST; PMID 11532197, 11740489, 11925430, 16343438, 17658469, 18336191, 18483253, 18809579, 19642869, 19828042, 21248071
- HMOX1: ExTRI, NTNU curated; PMID 21552291, 24366007
- HTT: ExTRI, GEREDB, NTNU curated; PMID 15996546, 16278683, 16978870, 22399227
- ICAM1: GEREDB; PMID 12660163, 15247038, 17786042
- ID1: ExTRI, NTNU curated, TRRUST; PMID 16557594, 18556654
- ID2: ExTRI, NTNU curated, TRRUST; PMID 16557594, 18701504, 21608079
- IFI16: DoRothEA-A, ExTRI, GEREDB, HTRI, TRRUST; PMID 11146555, 12925527, 15728246, 18974396
- IGFBP3: ExTRI, GEREDB, TFactS, TRRUST; PMID 10101800, 15661074, 15713654, 18084616, 20003326, 23810988, 7566179, 9525742
- IGFBP7: ExTRI, GEREDB; PMID 19638426
- IGHM: GEREDB; PMID 1924360
- IL15: GEREDB; PMID 9862562
- IRF5: ExTRI, GEREDB; PMID 11973653, 20507321
- KDM4B: SIGNOR; PMID 28073943
- KITLG: GEREDB; PMID 18641651
- KLF4: ExTRI, GEREDB; PMID 10749849, 19503094, 20972454
- KLF6: ExTRI, NTNU curated; PMID 12673251, 18174288
- LGALS7B: ExTRI, NTNU curated; PMID 23967302
- LITAF: ExTRI, GEREDB, TFactS; PMID 10321740, 15197774, 17283168, 21836606
- MAF: ExTRI, NTNU curated; PMID 22827438
- MAP2: ExTRI, NTNU curated; PMID 20598227
- MAP2K3: ExTRI, NTNU curated; PMID 20223820
- MDM2: DoRothEA-A, ExTRI, GEREDB, HTRI, NTNU curated, SIGNOR, TFactS, TRRUST; PMID 10065155, 10072445, 10208414, 10321740, 10348346, 10469568, 10562557, 10566557, 10688649, 10718212, 10777217, 10788589 and 188 more
- MLH1: DoRothEA-A, SIGNOR; PMID 15781865
- MMP2: DoRothEA-A, ExTRI, GEREDB, HTRI, NTNU curated, SIGNOR, TFactS, TRRUST; PMID 10029407, 11792711, 17088079, 17258390, 18980971, 19853299, 19939245, 22451655, 23048035, 9343394
- MST1: ExTRI, NTNU curated; PMID 16170349
- MUC2: DoRothEA-A, ExTRI, GEREDB, HTRI, TFactS, TRRUST; PMID 12374798
- MYO6: ExTRI, GEREDB; PMID 16507995, 20576604
- NCF2: ExTRI, NTNU curated; PMID 23187810
- NDRG1: ExTRI, SIGNOR; PMID 11237058, 15377670, 17442733
- NDRG2: ExTRI, GEREDB; PMID 18689861, 20673333
- NFKBIA: GEREDB; PMID 10698490, 12700242
- NLRC4: ExTRI, SIGNOR, TRRUST; PMID 15580302
- NME1: ExTRI, GEREDB, TFactS, TRRUST; PMID 12669312, 16440314
- NOXA1: SIGNOR; PMID 19879762
- NR4A3: SIGNOR; PMID 30455429
- OGG1: DoRothEA-A, ExTRI, HTRI, SIGNOR, TRRUST; PMID 16293709
- PAX5: TRRUST; PMID 21319196
- PCBP4: GEREDB; PMID 10891498, 11313928
- PCNA: DoRothEA-A, ExTRI, HTRI, TFactS; PMID 10321841, 10516009, 10618724, 10910968, 11032828, 11313928, 12217864, 12384701, 12485898, 12947108, 1352831, 1356162 and 13 more
- PDGFRB: DoRothEA-A, ExTRI, HTRI, TRRUST; PMID 18697203, 19763735, 19952113
- PEG3: GEREDB, TFactS; PMID 11679586
- PERP: ExTRI, GEREDB, SIGNOR, TFactS, TRRUST; PMID 10733530, 14707288, 15856024, 17344317, 20019240, 21451571
- PHLDA3 (pleckstrin homology like domain family A member 3): TFactS
- PIDD1: GEREDB, TFactS; PMID 17437012
- PMAIP1: ExTRI, NTNU curated, SIGNOR, TFactS, TRRUST; PMID 10807576, 14500851, 14695212, 15580300, 15598651, 15856024, 18042711, 19797274, 20160496, 20195489, 20591651, 21969549 and 2 more
- PML: ExTRI, TFactS, TRRUST; PMID 14715247, 14992722, 18056437
- PMS2: DoRothEA-A, SIGNOR; PMID 15781865
- POMC: ExTRI, GEREDB; PMID 17350573, 17630965, 18510673, 19098008, 19449448, 24917821
- PPARGC1A: ExTRI, NTNU curated, TRRUST; PMID 19139068, 22861165
- PPM1D: ExTRI, NTNU curated; PMID 11101524, 18333294, 19015127, 20093361, 22405851
- PRAP1: ExTRI, NTNU curated; PMID 23235459
- PRKAB1: ExTRI, TFactS, TRRUST; PMID 12771025
- PRKG1: ExTRI, GEREDB; PMID 19955367
- PRKN: ExTRI, NTNU curated; PMID 17936559, 21930938, 22383580, 23644658
- PRNP: ExTRI, NTNU curated; PMID 19064990, 24339999
- PRODH (proline dehydrogenase 1): ExTRI, TFactS; PMID 16303758, 18279664, 18794809, 23861960
- PROX1: ExTRI, NTNU curated; PMID 22827438
- PTEN (phosphatase and tensin homolog): ExTRI, TFactS, TRRUST; PMID 11545734, 12839924, 12917634, 14984207, 15843377, 17344317, 18172008, 19079342, 19173293, 20554748, 21637289, 22957312
- PTHLH: ExTRI, GEREDB; PMID 11132926, 8537338, 8752179
- PYCR1: GEREDB; PMID 18287100, 19654292
- RAD51: ExTRI, TFactS; PMID 16322760, 16398215, 17513613, 18769160, 20802511
- RBMX: GEREDB; PMID 17387044
- RCHY1: GEREDB; PMID 18997816
- RPRM: GEREDB; PMID 11313928
- RRM1: DoRothEA-A; PMID 15843459
- RRM2B: ExTRI, TFactS, TRRUST; PMID 10716435, 10980602, 15856024, 17658469, 18474260, 19837670
- S100A2: DoRothEA-A, ExTRI, NTNU curated; PMID 10094469, 18388131, 18431400, 21394211, 22747445, 24556685
- SCO2: GEREDB, SIGNOR; PMID 16843260, 20729871, 27692180
- SEMA3B: ExTRI, NTNU curated; PMID 11922394
- SERPINB5: ExTRI, NTNU curated, TFactS; PMID 10692390, 12011991, 15578720, 17204482, 17700520
- SERPINE1: ExTRI, NTNU curated; PMID 11470783, 20947822, 23063463, 23665346, 7479001
- SERTAD1 (SERTA domain containing 1): DoRothEA-A; PMID 15843459
- SESN1 (sestrin 1): ExTRI, GEREDB, TFactS; PMID 19226370, 9926927
- SFN: DoRothEA-A, ExTRI, HTRI, TRRUST; PMID 10101800, 12447694, 12640112, 17361185, 17404570, 18281511, 22427654
- SHISA5: ExTRI, GEREDB; PMID 15116103, 18164684
- SIAH1: DoRothEA-A, ExTRI, GEREDB, SIGNOR, TRRUST; PMID 11852084, 14985507, 20421190
- SIVA1: ExTRI, GEREDB, TFactS, TRRUST; PMID 15105421
- SLC19A2: ExTRI, GEREDB, NTNU curated; PMID 11481326
- TGFA: ExTRI, TFactS; PMID 11668476, 7651386
- TGFB1: ExTRI, GEREDB; PMID 10618379, 12732139, 14514686, 14761612, 16138117, 18593586, 22264233, 23063463, 23706820, 8119773, 8183578
- TH: ExTRI, GEREDB; PMID 16133124, 19618851
- THBS1: ExTRI, GEREDB, SIGNOR, TRRUST; PMID 10029407, 10101800, 10224095, 10719731, 12609716, 12719977, 16406676, 19826414, 22028325, 24195060, 7521539, 9017002 and 2 more
- THRA: GEREDB; PMID 8393159
- TIGAR: ExTRI, GEREDB, SIGNOR; PMID 20729871, 20935145, 20961644, 22782351, 23591450, 24859470, 27803158
- TLR3: ExTRI, NTNU curated; PMID 18779317, 21994612
- TNF: ExTRI, GEREDB; PMID 11097743, 11675405, 15811878, 16684540, 20406462, 20557878, 21738216, 7760842, 8051093, 9407088
- TNFRSF10A: DoRothEA-A, ExTRI, HTRI, TFactS, TRRUST; PMID 11313989, 15289308
- TNFRSF10B: DoRothEA-A, ExTRI, SIGNOR, TFactS, TRRUST; PMID 10101800, 10597242, 10777207, 10810622, 11139340, 11313989, 11756185, 14585074, 15964798, 17278883, 19351839, 22046379
- TNFRSF10C: ExTRI, GEREDB, NTNU curated; PMID 11495702, 14623878
- TNFSF10: ExTRI, NTNU curated; PMID 14623878, 19106633
- TP53: ExTRI, HTRI, NTNU curated, TFactS, TRRUST; PMID 10072388, 10082513, 10082525, 10097112, 10101797, 10206959, 10207030, 10207051, 10208414, 10213232, 10233872, 10340750 and 288 more
- TP53AIP1: ExTRI, TFactS; PMID 15031205, 23149944
- TP53I11: NTNU curated; PMID 10321740
- TP53I3: NTNU curated, TFactS, TRRUST; PMID 10101800, 10321740, 12851404, 14695213, 15192123
- TP53INP1: TFactS
- TP53TG5: TFactS; PMID 10719363
- TP73: DoRothEA-A, ExTRI, TFactS, TRRUST; PMID 11238924, 12101410, 16835297, 16990849, 17693405, 17822668, 21394211, 22952705
- TRIAP1: ExTRI, GEREDB, TFactS; PMID 15735003
- TRIM22: ExTRI, GEREDB, NTNU curated, TFactS, TRRUST; PMID 15064739, 24183724
- TYRP1: TFactS; PMID 10640990
- ULBP2: ExTRI, NTNU curated; PMID 21941086
- VCAN: DoRothEA-A, ExTRI, SIGNOR, TFactS, TRRUST; PMID 12438652
- VDR: ExTRI, GEREDB; PMID 16462763, 16651407
- WT1: GEREDB; PMID 12444079
- ZDHHC5: SIGNOR; PMID 28775165
- ZMAT3: GEREDB; PMID 11972337, 15138600, 17234339, 18519039

Repressed targets (174):
- IPO7: TRRUST; PMID 22284678
- NOTCH1: ExTRI, TFactS; PMID 14991602, 17186020, 17353266, 18359760, 20442293, 20442780, 22833673, 23518503, 23946688, 23965983
- TBXAS1: SIGNOR, TFactS, TRRUST; PMID 14586398
- KRT19: GEREDB; PMID 7515894
- SMPD4: GEREDB; PMID 18505924
- KLK3: ExTRI, TFactS; PMID 11504717, 11791186, 15540784
- SSTR2: TRRUST; PMID 14695784
- GPRC5A: ExTRI, NTNU curated; PMID 15659406
- MMP1: ExTRI, GEREDB, TRRUST; PMID 10206959, 11850838, 12430174, 15108353, 18557930, 18625714, 21056989
- IL2: ExTRI, GEREDB, NTNU curated; PMID 10479400, 11129286, 12471108, 8877730
- NR2C1: GEREDB; PMID 10811662, 8663350
- VRK1: GEREDB; PMID 16782868, 17689819, 18612383
- SLC2A4: ExTRI, SIGNOR; PMID 15059920, 27692180
- GLI1: GEREDB; PMID 19214186
- AKT1: ExTRI, TRRUST; PMID 12485897, 18661553, 19763735
- E2F5: GEREDB; PMID 10619603
- TCF7L2 (transcription factor 7 like 2): TRRUST; PMID 14990988
- ETS1: GEREDB; PMID 14586398
- E2F1: ExTRI, GEREDB, NTNU curated, TRRUST; PMID 11795482, 17210690, 20805247, 21715977, 22952705, 8557038
- MAP4: ExTRI, GEREDB, TFactS, TRRUST; PMID 10446979, 10521394, 10990460, 19411072, 8956998
- NFATC4: TFactS; PMID 14990988
- TCF4: TFactS; PMID 14990988
- NEK2: ExTRI, NTNU curated; PMID 24163369
- PLAUR: ExTRI, GEREDB; PMID 17548471
- INSR: ExTRI, GEREDB; PMID 12444079, 14710355, 15131018, 16647191, 22033326, 8665514
- POLK: ExTRI, GEREDB; PMID 15202001
- CKS1B: ExTRI, GEREDB, NTNU curated; PMID 17377499
- E2F3: TRRUST; PMID 20428827
- RASSF1: DoRothEA-A, ExTRI, HTRI, TRRUST; PMID 21364923, 23038753, 23779024
- IL6 (interleukin 6): ExTRI, GEREDB, NTNU curated, SIGNOR; PMID 10366100, 11050000, 11830554, 12119414, 1652755, 16714289, 20557878, 23178494, 24737129, 8247545, 8325885
- SP7: GEREDB; PMID 17185377
- STMN1: ExTRI, GEREDB; PMID 10514438, 11072234, 16909102, 19786090, 23584479, 23610071, 7823921, 9649502
- TYMS: ExTRI, GEREDB, TRRUST; PMID 21351099, 9260894
- KIF2C: GEREDB; PMID 17944972
- PTPA (protein phosphatase 2 phosphatase activator): GEREDB, TFactS, TRRUST; PMID 10787423
- GSTA1: GEREDB; PMID 17077087
- MMP9: ExTRI, GEREDB; PMID 15899818, 17077165, 17311279, 18635530
- CCNA2: ExTRI, NTNU curated, TRRUST; PMID 16571800, 16931621, 19671680, 21952947, 8270002, 8641461, 9275177, 9360984
- POLD1: ExTRI, GEREDB, TFactS, TRRUST; PMID 11375983
- CHEK1: ExTRI, NTNU curated, TFactS, TRRUST; PMID 11152453, 11158294, 15016801, 18632613, 18753293, 19395378, 19435816, 20190799, 21546904
- PLAU: ExTRI, NTNU curated; PMID 17548471, 18390474, 23665346
- PLAT: ExTRI, GEREDB; PMID 7479001
- TYR: ExTRI, GEREDB, NTNU curated; PMID 8857671
- NPAT: ExTRI, GEREDB; PMID 20190802
- YBX1 (Y-box binding protein 1): ExTRI, NTNU curated; PMID 18504427, 22417301
- BCL2L1: ExTRI, GEREDB, TRRUST; PMID 11713302, 11713584, 12705879, 18172861, 22869582, 23519249, 9000137, 9582400, 9989972
- PTGS2: ExTRI, NTNU curated; PMID 10196169, 11161397, 16682957
- TUBG1: GEREDB; PMID 19799129
- MYC: DoRothEA-A, ExTRI, HTRI, TRRUST; PMID 11179471, 1400626, 16107691, 16980608, 19202062, 19411072, 8479742, 8741680, 9196053, 9632756
- MCM7 (minichromosome maintenance complex component 7): ExTRI, GEREDB, TRRUST; PMID 15899946
- F2R: ExTRI, GEREDB, NTNU curated; PMID 18820708
- EIF4E: ExTRI, GEREDB; PMID 16112647, 16982703, 22509910
- TFF2: ExTRI, GEREDB; PMID 19541923
- PLK1: ExTRI, GEREDB, NTNU curated, TFactS, TRRUST; PMID 15016801, 15024021, 16369493, 17172872, 17981789, 19713933, 20962589, 22184120, 22405092, 23474762, 23948487, 24076372
- BCL2L11: GEREDB; PMID 19427386, 20124456
- TP63: ExTRI, TFactS; PMID 10606233, 11238924, 11382762, 11423969, 14576823, 16516862, 16931914, 18388131, 19858204, 20442293, 23019126
- KIF23: ExTRI, NTNU curated; PMID 23650552
- MGMT (O-6-methylguanine-DNA methyltransferase): ExTRI, GEREDB, SIGNOR, TRRUST; PMID 12503076, 17234766, 17564708, 18555750, 19056673, 19531487, 19846904, 20525765, 21957016, 8616846, 9780001
- CD44: ExTRI, GEREDB; PMID 15249123, 18614011, 18971636, 20878064, 21930790
- CDK4: ExTRI, GEREDB, TRRUST; PMID 17196522, 17530187, 18769160, 19027820, 19771278, 22270849, 7851794, 8846917
- CHUK: ExTRI, NTNU curated, TRRUST; PMID 11557753, 15469934, 17434128
- EZH2: ExTRI, GEREDB, TFactS, TRRUST; PMID 15208672, 21165554
- ME2: ExTRI, NTNU curated; PMID 23334421
- PIK3CA: ExTRI, TFactS; PMID 18270270, 23393606
- HR: SIGNOR; PMID 15489903
- CHEK2: ExTRI, TRRUST; PMID 10531348, 15044452, 15326376, 19395378, 19435816
- PSEN1: ExTRI, GEREDB, NTNU curated; PMID 10805794, 10942770, 14991602, 18374905, 20036849, 22353755, 22607268
- TTK: GEREDB; PMID 17981789
- RLIM: ExTRI, SIGNOR; PMID 23650532
- PTGDS: GEREDB; PMID 17675519
- CDK1: DoRothEA-A, ExTRI, GEREDB, HTRI, NTNU curated, TRRUST; PMID 10514438, 10825186, 11032828, 11313928, 11593387, 12874009, 12889596, 16807237, 17942917, 19067706, 19472317, 19861536 and 3 more
- BRCA1: ExTRI, GEREDB, TFactS, TRRUST; PMID 10597265, 10884389, 11003642, 11295099, 11384963, 11431698, 11782367, 12024039, 12170778, 12549011, 12802282, 14710355 and 11 more
- IL4: ExTRI, GEREDB, NTNU curated; PMID 8877730
- DUT: ExTRI, GEREDB, NTNU curated; PMID 12096336, 19015155
- BRCA2: ExTRI, GEREDB, NTNU curated, TRRUST; PMID 11295099, 12591928, 18765668, 9619832
- SESN2: ExTRI, NTNU curated; PMID 22605338
- NR3C1: ExTRI, GEREDB; PMID 14962081, 15249123
- HK2 (hexokinase 2): SIGNOR; PMID 27692180
- CEP55: ExTRI, NTNU curated; PMID 22184120
- NOS2: ExTRI, TFactS; PMID 11092782, 11131279, 8637893, 9194524
- FGF2: GEREDB, SIGNOR, TRRUST; PMID 10029407, 8090761
- MCM5: ExTRI, NTNU curated; PMID 17210690
- MYCN (MYCN proto-oncogene, bHLH transcription factor): GEREDB; PMID 20811720
- NKX3-1: ExTRI, GEREDB, TRRUST; PMID 17202838
- CXCR4: ExTRI, NTNU curated; PMID 17130833
- SP1: ExTRI, NTNU curated; PMID 11118296, 11384995, 15790310, 15967108, 18419600, 18769160, 19244234, 19846904, 21611785, 7478550, 9865734
- KRT10: GEREDB; PMID 7686043
- WRN: ExTRI, TRRUST; PMID 11427532, 9774636
- CCNB2: ExTRI, NTNU curated, TRRUST; PMID 11071927, 12889596, 20501806, 23187802
- CDK2: ExTRI, GEREDB, TRRUST; PMID 10884347, 12732645, 15105561, 16155345, 16205645, 16942782, 17196522, 17530187, 19027820, 20840522, 22894933, 8622674
- VEGFA: ExTRI, GEREDB, NTNU curated, TFactS, TRRUST; PMID 10910082, 11559575, 11971180, 15860260, 16684540, 16835303, 20639906, 21325822, 23449391, 8108142, 8521408, 9377555 and 1 more
- EPHB4: GEREDB; PMID 15930280
- CCND3: GEREDB, HTRI; PMID 17530187, 19861536
- IGF1R: ExTRI, GEREDB, NTNU curated, TRRUST; PMID 10023442, 11001824, 12089352, 12444079, 15131018, 16181796, 17014845, 17097318, 17600529, 20633551, 22033326, 24205274 and 1 more
- PLK4: ExTRI, NTNU curated; PMID 15967108
- PRDM2: GEREDB; PMID 20557878, 20594067
- CCNE1: ExTRI, GEREDB; PMID 12824889, 16942782, 17172872, 17196522, 17530187, 18025460, 18272192, 19128791, 19713765, 20840522, 23334421
- CDC25C: DoRothEA-A, ExTRI, HTRI, NTNU curated; PMID 11396965, 11972334, 15574328, 16582636, 16807237, 19861536
- CCND1: ExTRI, NTNU curated, TRRUST; PMID 10082575, 10669755, 11798189, 12808109, 15205322, 16061648, 17942917, 18769160, 19086036, 19800042, 20554748, 20731879 and 4 more
- FOS: ExTRI, GEREDB, NTNU curated; PMID 10082525, 10214938, 10529369, 12173040, 1508692, 17174366, 1946467, 8604347, 8649776, 8668332
- XAF1: ExTRI, NTNU curated; PMID 20198350
- MET: ExTRI, TRRUST; PMID 21831840
- HSPA1A: GEREDB; PMID 10385551, 10678350, 8418500, 9285562
- CDC25B: ExTRI, GEREDB, HTRI; PMID 20176018, 21242964, 23160377
- JDP2: ExTRI, NTNU curated; PMID 25026555
- KLF2: ExTRI, TRRUST; PMID 20947822, 23202365
- AFP: ExTRI, SIGNOR, TFactS, TRRUST; PMID 11572852, 11798803, 11891535, 14522900, 15657445, 15743813, 16203738, 18212064, 18573881, 9891062
- UHRF1: ExTRI, TRRUST; PMID 18220474, 19501055, 21382456, 23677994
- MAD1L1: ExTRI, TFactS, TRRUST; PMID 12876282
- TERT: ExTRI, TFactS, TRRUST; PMID 10778946, 11064449, 12807729, 15067344, 15262117, 15371422, 15656906, 15734740, 16234237, 18754863, 19649288, 19787269 and 1 more
- TPT1: ExTRI, GEREDB; PMID 14623968, 22157679, 24067374
- ENAH: GEREDB; PMID 21109929
- SREBF1: ExTRI, GEREDB, TFactS; PMID 12734185
- REEP5: TRRUST; PMID 8557038
- ECT2: GEREDB; PMID 16778203
- CDX1: ExTRI, GEREDB; PMID 12270138
- RB1: DoRothEA-A, ExTRI, GEREDB, HTRI, NTNU curated, TFactS, TRRUST; PMID 10029406, 11121443, 11244564, 11818069, 11850820, 12444079, 12749855, 15618023, 15827088, 1608930, 16931621, 21496227 and 9 more
- IGF1: ExTRI, NTNU curated; PMID 12631625, 18174288, 18281476, 21460853
- UBD (ubiquitin like modifier D): ExTRI, NTNU curated; PMID 16501612
- DNMT1: ExTRI, NTNU curated, TRRUST; PMID 14583449, 18038118, 18555750, 20570896, 21478913
- FN1: ExTRI, GEREDB; PMID 15230856, 8732672
- BCL3: ExTRI, TFactS, TRRUST; PMID 12808109, 24189068
- IGF2 (insulin like growth factor 2): ExTRI, GEREDB; PMID 11327698, 23028800, 8640827, 9502429
- FLG (filaggrin): GEREDB; PMID 7686043
- ABCB1: ExTRI, NTNU curated, SIGNOR, TFactS, TRRUST; PMID 10029407, 10745175, 11096091, 11172607, 11350951, 11483599, 11920581, 1346476, 17952118, 18234965, 19714248, 7949467 and 6 more
- AR: ExTRI, GEREDB, HTRI, NTNU curated; PMID 11504717, 17202838, 18084622, 18945670
- DRAM2: SIGNOR; PMID 30755245
- BAG1: ExTRI, GEREDB; PMID 10467399, 15031599
- NOS3: ExTRI, NTNU curated; PMID 10608825, 20947822
- ABCG2: ExTRI, NTNU curated; PMID 20600004, 23838170
- CKB: ExTRI, NTNU curated; PMID 7969181
- CCNB1: ExTRI, GEREDB, TRRUST; PMID 10051609, 11071927, 11162602, 11313928, 11522645, 11892838, 12379461, 12874009, 14627709, 15710382, 15737644, 17942917 and 2 more
- UPP1: ExTRI, NTNU curated; PMID 11559567
- MCL1: ExTRI, GEREDB, TRRUST; PMID 11857079, 18208354, 19411072, 19946262, 21863213
- SLC6A6: ExTRI, GEREDB, TRRUST; PMID 12163498, 15942793, 16734743, 20804603
- HMMR: GEREDB; PMID 18971636
- HNF4A: DoRothEA-A, ExTRI, GEREDB, HTRI, TRRUST; PMID 11818510, 16895524
- PIAS3: ExTRI, TRRUST; PMID 11877452, 24584189
- TRPM1 (transient receptor potential cation channel subfamily M member 1): GEREDB; PMID 19587221
- PTTG1: ExTRI, NTNU curated, TRRUST; PMID 12355087, 12403781, 15016801
- GPD1: TFactS; PMID 12734185
- CKS2: ExTRI, NTNU curated; PMID 17336302
- AURKA: ExTRI, NTNU curated; PMID 22894933
- HLA-B: ExTRI, GEREDB; PMID 9839551
- STAT3: ExTRI, TRRUST; PMID 11809683, 18769160
- MMP13: ExTRI, NTNU curated; PMID 10753945
- SLC2A12: ExTRI, NTNU curated; PMID 21862591
- MKI67: ExTRI, GEREDB, NTNU curated, TRRUST; PMID 10365096, 11713584, 14675138, 15217513, 16258956, 21611785
- PRKCA: ExTRI, GEREDB; PMID 15563462
- TP53BP1: ExTRI, TFactS; PMID 11013253
- SLC2A1: DoRothEA-A, ExTRI, GEREDB, NTNU curated, SIGNOR, TRRUST; PMID 15059920, 20729871, 21394211, 21862591, 22483234, 27692180
- LRBA: SIGNOR; PMID 15064745
- CDC25A: ExTRI, GEREDB, NTNU curated; PMID 17001315, 18281511, 19060337
- FASN: HTRI, TFactS; PMID 12734185, 19861536
- CTNNB1: ExTRI, GEREDB, TFactS, TRRUST; PMID 11564862, 18245266, 18372914, 18758483, 19411072, 20064927, 20697347, 20729811, 21691299, 24473123
- ELF4: ExTRI, TFactS, TRRUST; PMID 20805247
- TGM1: GEREDB; PMID 7686043
- PRL: ExTRI, GEREDB; PMID 16227626, 9806359
- THBD (thrombomodulin): ExTRI, NTNU curated; PMID 20947822
- HIF1A: ExTRI, GEREDB; PMID 14992692, 15199132, 18815219, 19223463, 19714248
- INTS7: ExTRI, GEREDB, TFactS; PMID 18213392
- SLC19A1: ExTRI, GEREDB; PMID 11106643
- CXADR: GEREDB; PMID 10839262
- ME1: ExTRI, NTNU curated; PMID 23334421
- BCL2: ExTRI, NTNU curated, SIGNOR, TFactS, TRRUST; PMID 10037739, 10329733, 10744634, 10953306, 11193470, 11313951, 11713302, 11782367, 14684736, 15326476, 15767042, 16294215 and 29 more
